MNXR113910: chorismate pyruvate-hydrolase

Reaction: (3R,4R)-3,4-dihydroxy-3,4-dihydrobenzoate (MNXM146326) + pyruvate (MNXM23) = chorismate (MNXM337) + H2O (WATER)
Mass and charge balanced.
Compounds:
- (3R,4R)-3,4-dihydroxy-3,4-dihydrobenzoate (MNXM146326; chebi:75717), C7H7O4, charge -1, SMILES O=C([O-])C1=C[C@@H](O)[C@H](O)C=C1
- pyruvate (MNXM23; chebi:15361), C3H3O3, charge -1, SMILES CC(=O)C(=O)[O-]
- chorismate (MNXM337; chebi:29748), C10H8O6, charge -2, SMILES C=C(O[C@@H]1C=C(C(=O)[O-])C=C[C@H]1O)C(=O)[O-]
- H2O (WATER; mnx:WATER), H2O, charge 0, SMILES [H]O[H]
EC numbers: 3.3.2.13 (chorismatase)

The same reaction in each source database:
- KEGG R10583 (chorismate pyruvate-hydrolase): Chorismate + H2O <=> (4R,5R)-4,5-Dihydroxycyclohexa-1(6),2-diene-1-carboxylate + Pyruvate
- MetaCyc RXN-14939: chorismate + H2O => (3R,4R)-3,4-dihydroxycyclohexa-1,5-diene-1-carboxylate + pyruvate
- Rhea 38319: chorismate + H2O = (3R,4R)-3,4-dihydroxy-3,4-dihydrobenzoate + pyruvate
- ModelSEED rxn40341 (chorismate pyruvate-hydrolase): H2O + Chorismate = Pyruvate + (4R,5R)-4,5-Dihydroxycyclohexa-1(6),2-diene-1-carboxylate
